SEED subsystem: Plastidial (p)ppGpp-mediated response in plants

References

Mizusawa K, Masuda S, Ohta H. Expression profiling of four RelA/SpoT-like proteins, homologues of bacterial stringent factors, in Arabidopsis thaliana. Planta. 2008 Sep;228(4):553-62.
Abstract
The stringent response is one of the most important regulatory systems in bacteria for adaptation to environmental stresses such as amino acid starvation. This response is mediated by an unusual nucleotide, guanosine 3',5'-bis(pyrophosphate) (ppGpp), the levels of which are controlled by two enzymes, RelA and SpoT. ppGpp dramatically influences a broad range of physiological activities in bacterial cells, including transcription and translation as well as the enzymatic activities of several metabolic pathways. Recently, a growing number of RelA/SpoT homologues, designated RSH, have been identified in plants. Arabidopsis has four RSHs (AtRSH1, AtRSH2, AtRSH3 and AtCRSH). In order to reveal the specific roles of the individual Arabidopsis RSHs, we have analyzed the ppGpp synthase activities of the four RSHs and characterized the expression pattern of the RSH genes. Results from the present and previous studies indicate that all four RSH proteins are targeted into plastids. Complementation analysis of E. coli mutants revealed that AtRSH2, AtRSH3 and AtCRSH, but not AtRSH1, have ppGpp synthetase activity. Promoter analysis using reporter gene fusions indicated that the four Arabidopsis RSH genes are expressed in green tissues and flowers, suggesting the involvement of RSH functions in chloroplast development and reproduction. We also observed that all RSH transcripts exhibit a diurnal rhythm, and that induction of AtRSH1 and AtRSH2 transcripts are responsive to several environmental stresses. These results suggest that expression of the four RSH genes is coordinately regulated and that the ppGpp-dependent plastid stringent response has certain roles in the physiology of higher plants. PMID: 18535838

van der Biezen EA, Sun J, Coleman MJ, Bibb MJ, Jones JD. Arabidopsis RelA/SpoT homologs implicate (p)ppGpp in plant signaling. Proc Natl Acad Sci U S A. 2000 Mar 28;97(7):3747-52. PMID:10725385

Subsystem: Plastidial (p)ppGpp-mediated response in plants

This subsystem's description is:



For more information, please check out the description and the additional notes tabs, below

DiagramFunctional RolesSubsystem SpreadsheetDescription 

Oops! We thought there was a diagram here, but we can't find it. Sorry

Group Alias
Abbrev.Functional RoleReactionsScenario ReactionsGOLiterature
SubsetsColoring
collapsed
expanded


  
RelA/SpoT